# Ganglioside Ac-O-9-GT3(d20:1(4E))

SwissLipids class SLM:000758626.
Synonyms: alpha-N-acetyl-9-O-acetylneuraminosyl-(2->8)-N-acetyl-alpha-neuraminosyl-(2->8)-N-acetyl-alpha-neuraminosyl-(2->3)-beta-D-galactosyl-(1->4)-beta-D-glucosyl-(1<->1')-ceramide(d20:1(4E))(3-)
Parent class: alpha-N-acetyl-9-O-acetylneuraminosyl-(2->8)-N-acetyl-alpha-neuraminosyl-(2->8)-N-acetyl-alpha-neuraminosyl-(2->3)-beta-D-galactosyl-(1->4)-beta-D-glucosyl-(11')-ceramide(3-)
Formula: C68H110N4O38R
SMILES: O([C@@H]1[C@H]([C@H](O[C@@H]2[C@H](O[C@@H](OC[C@@H]([C@@H](/C=C/CCCCCCCCCCCCCCC)O)NC(=O)*)[C@@H]([C@H]2O)O)CO)O[C@@H]([C@@H]1O)CO)O)[C@]3(O[C@]([C@@H]([C@H](C3)O)NC(C)=O)([C@@H]([C@H](O[C@]4(O[C@]([C@@H]([C@H](C4)O)NC(C)=O)([C@@H]([C@@H](CO)O[C@]5(O[C@]([C@@H]([C@H](C5)O)NC(C)=O)([C@@H]([C@@H](COC(C)=O)O)O)[H])C(=O)[O-])O)[H])C(=O)[O-])CO)O)[H])C([O-])=O
ChEBI: CHEBI:142354
Lipid structures in the class: 85